4-coumarate coenzyme A ligase (4-coumarate coenzyme A ligase 3, 4CL3, UniProt Q9S777)

Organism: Arabidopsis thaliana
EC: 6.2.1.12

Function
4-coumarate coenzyme A ligase (4CL), located in the cytosol, catalyzes the third reaction in the flavonoid biosynthesis whereby 4-coumarate is converted to 4-coumaroyl-CoA using ATP as an energy source. In Arabidopsis thaliana, although 4CL is encoded by four differentially expressed genes (4CL1, 4CL2, 4CL3, 4CL4), 4CL3 is predicted to be involved in flavonoid biosynthesis. 4CL1 and 4CL2 are theorized to take part in lignin production and 4CL4 is likely to have a different function considering that it prefers a different substrate.

Reactions catalysed
4-Hydroxycinnamic acid + Adenosine triphosphate + Coenzyme A => Adenosine monophosphate + Pyrophosphate + 4-Coumaroyl-CoA